Text mining of the figure suggests these Homo sapiens genes: MMP3, MMP7, ADAM10, EGFR

Caption: CD95L is a chemoattractant for inflammatory T cells and triple-negative breast cancer (TNBC) cells. Left panel: CD95L is expressed by endothelial cells in damaged organs in lupus patients and in TNBCs. Cleavage of CD95L by metalloproteases releases a soluble form of the ligand. In TNBCs, s-CD95L acts as a chemottractant for tumor cells promoting metastasis. Right panel: In chronic inflammatory pathologies like systemic lupus erythematosus, s-CD95L enhances the trafficking of Th17 T cells in damaged organs through the activation of sphingosine 1 phosphate (S1P) pathway. Infiltrating Th17 cells release pro-inflammatory cytokines. Th17 recruitment can be blocked by S1P or CD95 inhibitors.
Paper: CD95/Fas, Non-Apoptotic Signaling Pathways, and Kinases. Matthieu Le Gallo, et al. Front Immunol. 2017;8:1216. PMC5623854, Figure 1
Pathway figure: CD95L is a chemoattractant for inflammatory T cells and triple-negative breast cancer (TNBC) cells
